# GSC (goosecoid homeobox)

Organism: Homo sapiens
Source: OmniPath curated transcription factor targets

Targets, with the resources that list them (2):
- EPHA7 (EPH receptor A7): CollecTRI, SIGNOR; PMID 9417125
- GSC2 (goosecoid homeobox 2): CollecTRI, DoRothEA, GEREDB, TRRUST; PMID 9441739
